Reaction: Phosphate + 3-Deoxy-D-manno-octulosonate 8-phosphate <-> Phosphoenolpyruvate + H2O + D-Arabinose 5-phosphate (SABIO-RK)

Aquifex pyrophilus: 3-deoxy-8-phosphooctulonate synthase (EC 2.5.1.55).
  - Phosphoenolpyruvate + D-Arabinose 5-phosphate + H2O => Phosphate + 3-Deoxy-D-manno-octulosonate 8-phosphate; rate law Michaelis-Menten; recombinant; pH 7.5, 60 °C; Km(D-Arabinose 5-phosphate) 1.8e-05 ± 2e-06 M, concentration(Phosphoenolpyruvate) 0.002 M, concentration(Cd2+) 0.00035 M, concentration(D-Arabinose 5-phosphate) 0 to 0.0006 M, kcat 6 ± 0.8 s^-1, concentration(unknown compound) 1.5e-08 M
Aquifex pyrophilus: 3-deoxy-8-phosphooctulonate synthase (EC 2.5.1.55), kdsA (Q8GLK7). Source: A reciprocal single mutation affects the metal requirement of 3-deoxy-D-manno-2-octulosonate-8-phosphate (KDO8P) synthases from Aquifex pyrophilus and Escherichia coli (PMID 15308670).
  - H2O + D-Arabinose 5-phosphate + Phosphoenolpyruvate => Phosphate + 3-Deoxy-D-manno-octulosonate 8-phosphate; activated by Cd2+; rate law Michaelis-Menten; recombinant; pH 7.5, 60 °C; Km(Phosphoenolpyruvate) 1.6e-05 ± 2e-06 M, concentration(Phosphoenolpyruvate) 0 to 0.0006 M, concentration(Cd2+) 0.00035 M, concentration(unknown compound) 1.5e-08 M, kcat 6 ± 0.8 s^-1, concentration(D-Arabinose 5-phosphate) 0.002 M
  - H2O + D-Arabinose 5-phosphate + Phosphoenolpyruvate => 3-Deoxy-D-manno-octulosonate 8-phosphate + Phosphate; activated by Mn2+; rate law Hill Cooperativity; recombinant; pH 7.5, 60 °C; S_half(D-Arabinose 5-phosphate) 6.7e-05 ± 6e-06 M, kcat 9 ± 0.8 s^-1, concentration(Mn2+) 0.00035 M, concentration(unknown compound) 1.5e-08 M, concentration(D-Arabinose 5-phosphate) 0 to 0.0006 M, concentration(Phosphoenolpyruvate) 0.002 M, Hill coefficient(D-Arabinose 5-phosphate) 1.6
  - H2O + D-Arabinose 5-phosphate + Phosphoenolpyruvate => Phosphate + 3-Deoxy-D-manno-octulosonate 8-phosphate; activated by Mn2+; rate law Hill Cooperativity; recombinant; pH 7.5, 60 °C; Hill coefficient(Phosphoenolpyruvate) 2, concentration(Phosphoenolpyruvate) 0 to 0.0006 M, concentration(Mn2+) 0.00035 M, S_half(Phosphoenolpyruvate) 2.6e-05 ± 3e-06 M, concentration(unknown compound) 1.5e-08 M, kcat 9 ± 0.8 s^-1, concentration(D-Arabinose 5-phosphate) 0.002 M
  - Phosphoenolpyruvate + H2O + D-Arabinose 5-phosphate => 3-Deoxy-D-manno-octulosonate 8-phosphate + Phosphate
  - Phosphoenolpyruvate + D-Arabinose 5-phosphate + H2O => 3-Deoxy-D-manno-octulosonate 8-phosphate + Phosphate
  - H2O + D-Arabinose 5-phosphate + Phosphoenolpyruvate => 3-Deoxy-D-manno-octulosonate 8-phosphate + Phosphate; activated by Mn2+; rate law Michaelis-Menten; recombinant; pH 7.5, 60 °C; kcat 9 ± 0.8 s^-1, concentration(Phosphoenolpyruvate) 0.002 M, concentration(unknown compound) 1.5e-08 M, Km(Mn2+) 1e-05 ± 2e-06 M, concentration(D-Arabinose 5-phosphate) 0.002 M, concentration(Mn2+) 0 to 0.0003 M
  - H2O + D-Arabinose 5-phosphate + Phosphoenolpyruvate => Phosphate + 3-Deoxy-D-manno-octulosonate 8-phosphate; activated by Cd2+; rate law Michaelis-Menten; recombinant; pH 7.5, 60 °C; concentration(Cd2+) 0 to 5e-05 M, Km(Cd2+) 6e-07 ± 1e-07 M, concentration(Phosphoenolpyruvate) 0.002 M, concentration(D-Arabinose 5-phosphate) 0.002 M, concentration(unknown compound) 1.5e-08 M, kcat 8.5 ± 0.8 s^-1
  - Phosphoenolpyruvate + H2O + D-Arabinose 5-phosphate => Phosphate + 3-Deoxy-D-manno-octulosonate 8-phosphate; activated by Cd2+
Escherichia coli: 3-deoxy-8-phosphooctulonate synthase (EC 2.5.1.55). Source: Probing the role of metal ions in the catalysis of Helicobacter pylori 3-deoxy-D-manno-octulosonate-8-phosphate synthase using a transient kinetic analysis (PMID 14701842).
  - Phosphoenolpyruvate + H2O + D-Arabinose 5-phosphate => 3-Deoxy-D-manno-octulosonate 8-phosphate + Phosphate; pH 7.8, 22 °C; Km(Phosphoenolpyruvate) 5e-06 M, kcat 4.5 s^-1, kcat/Km(Phosphoenolpyruvate) 9e+05 M^-1 s^-1, concentration(D-Arabinose 5-phosphate) 0.0003 M
Escherichia coli: 3-deoxy-8-phosphooctulonate synthase (EC 2.5.1.55), kdsA (P0A715). Source: Helicobacter pylori 3-deoxy-D-manno-octulosonate-8-phosphate (KDO-8-P) synthase is a zinc-metalloenzyme (PMID 11904225).
  - Phosphoenolpyruvate + D-Arabinose 5-phosphate + H2O => 3-Deoxy-D-manno-octulosonate 8-phosphate + Phosphate; rate law Michaelis-Menten; recombinant; 22 °C; Km(D-Arabinose 5-phosphate) 7.73e-06 M, concentration(Phosphoenolpyruvate) 0.0003 M, kcat 5.308 s^-1, concentration(unknown compound) 1.5e-09 M, concentration(D-Arabinose 5-phosphate) 1.9e-06 to 6.2e-05 M
  - Phosphoenolpyruvate + H2O + D-Arabinose 5-phosphate => 3-Deoxy-D-manno-octulosonate 8-phosphate + Phosphate; rate law Michaelis-Menten; recombinant; 22 °C; concentration(D-Arabinose 5-phosphate) 0.0003 M, Km(Phosphoenolpyruvate) 4.43e-06 M, concentration(unknown compound) 1.5e-09 M, kcat 5.308 s^-1, concentration(Phosphoenolpyruvate) 1.1e-06 to 3.6e-05 M
Escherichia coli: 3-deoxy-8-phosphooctulonate synthase (EC 2.5.1.55), kdsA (P0A715). Source: Mechanistic insight into 3-deoxy-D-manno-octulosonate-8-phosphate synthase and 3-deoxy-D-arabino-heptulosonate-7-phosphate synthase utilizing phosphorylated monosaccharide analogues (PMID 12718525).
  - D-Arabinose 5-phosphate + Phosphoenolpyruvate + H2O => Phosphate + 3-Deoxy-D-manno-octulosonate 8-phosphate; rate law Michaelis-Menten; recombinant; pH 7.6, 37 °C; concentration(Phosphoenolpyruvate) 0.00015 M, kcat 6.8 ± 0.5 s^-1, concentration(D-Arabinose 5-phosphate) 1e-06 to 0.00012 M, concentration(unknown compound) 1e-06 M, Km(D-Arabinose 5-phosphate) 1.9e-05 ± 4e-06 M
Escherichia coli: 3-deoxy-8-phosphooctulonate synthase (EC 2.5.1.55), kdsA (P0A715). Source: A reciprocal single mutation affects the metal requirement of 3-deoxy-D-manno-2-octulosonate-8-phosphate (KDO8P) synthases from Aquifex pyrophilus and Escherichia coli (PMID 15308670).
  - H2O + D-Arabinose 5-phosphate + Phosphoenolpyruvate => 3-Deoxy-D-manno-octulosonate 8-phosphate + Phosphate; rate law Michaelis-Menten; recombinant; pH 7.5, 37 °C; concentration(Phosphoenolpyruvate) 0 to 0.0005 M, concentration(unknown compound) 3e-08 M, kcat 6.1 ± 0.6 s^-1, Km(Phosphoenolpyruvate) 6e-06 ± 8e-07 M, concentration(D-Arabinose 5-phosphate) 0.002 M
  - Phosphoenolpyruvate + D-Arabinose 5-phosphate + H2O => Phosphate + 3-Deoxy-D-manno-octulosonate 8-phosphate; rate law Michaelis-Menten; recombinant; pH 7.5, 37 °C; concentration(Phosphoenolpyruvate) 0.002 M, Km(D-Arabinose 5-phosphate) 2e-05 ± 2e-06 M, kcat 6.1 ± 0.6 s^-1, concentration(unknown compound) 3e-08 M, concentration(D-Arabinose 5-phosphate) 0 to 0.0005 M
  - Phosphoenolpyruvate + D-Arabinose 5-phosphate + H2O => 3-Deoxy-D-manno-octulosonate 8-phosphate + Phosphate
  - H2O + D-Arabinose 5-phosphate + Phosphoenolpyruvate => Phosphate + 3-Deoxy-D-manno-octulosonate 8-phosphate
  - H2O + Phosphoenolpyruvate + D-Arabinose 5-phosphate => 3-Deoxy-D-manno-octulosonate 8-phosphate + Phosphate
  - D-Arabinose 5-phosphate + H2O + Phosphoenolpyruvate => Phosphate + 3-Deoxy-D-manno-octulosonate 8-phosphate
Helicobacter pylori: 3-deoxy-8-phosphooctulonate synthase (EC 2.5.1.55), kdsA (P56060). Source: Probing the role of metal ions in the catalysis of Helicobacter pylori 3-deoxy-D-manno-octulosonate-8-phosphate synthase using a transient kinetic analysis (PMID 14701842).
  - D-Arabinose 5-phosphate + Phosphoenolpyruvate + H2O => 3-Deoxy-D-manno-octulosonate 8-phosphate + Phosphate; cofactor Zn2+; pH 7.8, 22 °C; kcat 0.3 s^-1, Hill coefficient(Phosphoenolpyruvate) 2.6, concentration(unknown compound) 2.2e-07 M, Km(Phosphoenolpyruvate) 2.6e-06 M, kcat/Km(Phosphoenolpyruvate) 1.15e+05 M^-1 s^-1, concentration(D-Arabinose 5-phosphate) 0.0003 M, concentration(Phosphoenolpyruvate) 0 to 2e-05 M
  - H2O + D-Arabinose 5-phosphate + Phosphoenolpyruvate => 3-Deoxy-D-manno-octulosonate 8-phosphate + Phosphate; cofactor Cd2+; pH 7.8, 22 °C; kcat/Km(Phosphoenolpyruvate) 1.9e+05 M^-1 s^-1, Km(Phosphoenolpyruvate) 5.3e-06 M, concentration(unknown compound) 4e-08 M, kcat 1 s^-1, concentration(D-Arabinose 5-phosphate) 0.0003 M, Hill coefficient(Phosphoenolpyruvate) 4, concentration(Phosphoenolpyruvate) 0 to 2e-05 M
  - Phosphoenolpyruvate + H2O + D-Arabinose 5-phosphate => Phosphate + 3-Deoxy-D-manno-octulosonate 8-phosphate; cofactor Cu2+; pH 7.8, 22 °C; kcat/Km(Phosphoenolpyruvate) 1.7e+04 M^-1 s^-1, concentration(Phosphoenolpyruvate) 0 to 2.2e-05 M, Km(Phosphoenolpyruvate) 5.8e-06 M, concentration(D-Arabinose 5-phosphate) 0.0003 M, Hill coefficient(Phosphoenolpyruvate) 2.5, kcat 0.1 s^-1, concentration(unknown compound) 3e-07 M
  - D-Arabinose 5-phosphate + Phosphoenolpyruvate + H2O => Phosphate + 3-Deoxy-D-manno-octulosonate 8-phosphate; cofactor Co2+; pH 7.8, 22 °C; concentration(D-Arabinose 5-phosphate) 0.0003 M, kcat 0.1 s^-1, concentration(Phosphoenolpyruvate) 0 to 2.2e-05 M, concentration(unknown compound) 3e-07 M, Hill coefficient(Phosphoenolpyruvate) 2.1, kcat/Km(Phosphoenolpyruvate) 1.3e+04 M^-1 s^-1, Km(Phosphoenolpyruvate) 7.5e-06 M
Helicobacter pylori: 3-deoxy-8-phosphooctulonate synthase (EC 2.5.1.55), kdsA (Q9ZN55). Source: Helicobacter pylori 3-deoxy-D-manno-octulosonate-8-phosphate (KDO-8-P) synthase is a zinc-metalloenzyme (PMID 11904225).
  - D-Arabinose 5-phosphate + H2O + Phosphoenolpyruvate => Phosphate + 3-Deoxy-D-manno-octulosonate 8-phosphate; cofactor Zn2+; rate law Michaelis-Menten; recombinant; 22 °C; concentration(D-Arabinose 5-phosphate) 1e-05 to 0.0004 M, concentration(unknown compound) 5.3e-09 M, concentration(Phosphoenolpyruvate) 0.0003 M, Km(D-Arabinose 5-phosphate) 3.85e-05 M, kcat 0.49 s^-1
  - Phosphoenolpyruvate + H2O + D-Arabinose 5-phosphate => Phosphate + 3-Deoxy-D-manno-octulosonate 8-phosphate; cofactor Zn2+; rate law Michaelis-Menten; recombinant; 22 °C; concentration(unknown compound) 5.3e-09 M, concentration(Phosphoenolpyruvate) 1.8e-06 to 6e-05 M, kcat 0.49 s^-1, Km(Phosphoenolpyruvate) 7.5e-06 M, concentration(D-Arabinose 5-phosphate) 0.0003 M
  - H2O + D-Arabinose 5-phosphate + Phosphoenolpyruvate => Phosphate + 3-Deoxy-D-manno-octulosonate 8-phosphate; cofactor Cd2+; rate law Michaelis-Menten; recombinant; 22 °C; concentration(unknown compound) 5.3e-09 M, concentration(Phosphoenolpyruvate) 1.6e-06 to 5.2e-05 M, concentration(D-Arabinose 5-phosphate) 0.0003 M, kcat 1.085 s^-1, Km(Phosphoenolpyruvate) 6.48e-06 M
  - H2O + Phosphoenolpyruvate + D-Arabinose 5-phosphate => 3-Deoxy-D-manno-octulosonate 8-phosphate + Phosphate; cofactor Cd2+; rate law Michaelis-Menten; recombinant; 22 °C; concentration(unknown compound) 5.3e-09 M, kcat 1.085 s^-1, concentration(Phosphoenolpyruvate) 0.0003 M, concentration(D-Arabinose 5-phosphate) 1.5e-06 to 4.8e-05 M, Km(D-Arabinose 5-phosphate) 5.93e-06 M
  - Phosphoenolpyruvate + H2O + D-Arabinose 5-phosphate => Phosphate + 3-Deoxy-D-manno-octulosonate 8-phosphate; inhibited by Ethylenediaminetetraacetic acid; cofactor Zn2+
  - Phosphoenolpyruvate + D-Arabinose 5-phosphate + H2O => 3-Deoxy-D-manno-octulosonate 8-phosphate + Phosphate; inhibited by 1,10-Phenanthroline; cofactor Zn2+
  - Phosphoenolpyruvate + D-Arabinose 5-phosphate + H2O => 3-Deoxy-D-manno-octulosonate 8-phosphate + Phosphate; inhibited by Pyridine 2,6-dicarboxylate; cofactor Zn2+
Pyrococcus furiosus: 3-deoxy-7-phosphoheptulonate synthase (EC 2.5.1.54).
  - D-Arabinose 5-phosphate + H2O + Phosphoenolpyruvate => Phosphate + 3-Deoxy-D-manno-octulosonate 8-phosphate; rate law Sequential ordered; recombinant; pH 6.8, 60 °C; kcat/Km(D-Arabinose 5-phosphate) 400 M^-1 s^-1, Km(D-Arabinose 5-phosphate) 0.0027 ± 0.0002 M, concentration(D-Arabinose 5-phosphate) 0.0004 to 0.009 M, kcat 1.1 ± 0.1 s^-1, concentration(Phosphoenolpyruvate) 0.0004 M
  - H2O + D-Arabinose 5-phosphate + Phosphoenolpyruvate => Phosphate + 3-Deoxy-D-manno-octulosonate 8-phosphate; rate law Sequential ordered; recombinant; pH 6.8, 60 °C; Km(Phosphoenolpyruvate) 6.2e-05 ± 8e-06 M, concentration(Phosphoenolpyruvate) 2e-05 to 0.0006 M, concentration(D-Arabinose 5-phosphate) 0.009 M, kcat 1.1 ± 0.1 s^-1